DOT1 like histone lysine methyltransferase
Class: enzyme
Family: Histone methyltransferases (HMTs)
Genes: human DOT1L; mouse Dot1l; rat Dot1l

Ligands:
EPZ004777 (inhibitor, inhibition, selective; pIC50 9.4; human; PMID 21741596)
SGC0946 (inhibitor, inhibition, selective; pIC50 9.5; human; PMID 23250418)
bromo-deaza-SAH (inhibitor, inhibition; pIC50 7.1; human; PMID 23433670)
bromo-deaza-SAH (inhibitor, inhibition; pKi 7.4; human; PMID 23433670)
compound 13 [Chen et al., 2016] (inhibitor, inhibition; pKi 10.1; human; PMID 27563395)
pinometostat (inhibitor, inhibition; pKi 10.1; human; PMID 23801631)